Regulon: BgrT1 regulon
Organism: Bifidobacterium adolescentis ATCC 15703
Source: RegPrecise 3
Regulator type: Transcription factor
Size: 2 genes in 2 operons
Method: comparative genomics reconstruction; positions are relative to the first gene's start codon
Biological process: Beta-glucosides utilization
Regulator family: TetR
Regulator locus tag: BAD_1195
Regulog: BgrT1 - Bifidobacteriaceae

Regulated operons:
- bgrT1. Site: ACTAACCGGTCGGTAGGT at -141 (score 6). Genes: bgrT1 (BAD_1195): Predicted beta-glucoside specific transcriptional regulator, TetR family.
- bglX1. Site: ACCTACCGACCGGTTAGT at -93 (score 6). Genes: bglX1 (BAD_1194): Beta-glucosidase (EC 3.2.1.21).
